MNXR184399: beta-N-acetylgalactosaminidase

Reaction: N-acetyl-D-galactosamine + Alcohol = beta-Acetylgalactosaminides + H2O
Not balanced or not checked.
Compounds:
- N-acetyl-D-galactosamine (MNXM1105933; chebi:28037), C8H15NO6, charge 0, SMILES CC(=O)N[C@H]1C(O)O[C@H](CO)[C@H](O)[C@@H]1O
- Alcohol (MNXM730847; seedM:cpd00057), HO*, charge 0, SMILES [*]O[H]
- beta-Acetylgalactosaminides (MNXM738514; seedM:cpd28380), C8H14NO6*, charge 0, SMILES [*]OC1O[C@H](CO)[C@H](O)[C@H](O)[C@H]1NC(C)=O
- H2O (WATER; mnx:WATER), H2O, charge 0, SMILES [H]O[H]
EC numbers: 3.2.1.53 (beta-N-acetylgalactosaminidase)

The same reaction in each source database:
- ModelSEED rxn42067: H2O + beta-Acetylgalactosaminides = Alcohol + N-acetyl-D-galactosamine
